# proline-rich protein 4
KEGG ortholog K25723
Symbol: PRR4

Functional classification:
  KEGG Orthology (KO) > Not Included in Pathway or Brite > Unclassified: signaling and cellular processes > Signaling proteins

Genes in model organisms:
  Homo sapiens (human): PRR4

References:
  Fung KY et al. Characterization of the in vivo forms of lacrimal-specific proline-rich proteins in human tear fluid. Proteomics 4:3953-9 (2004) PMID:15526346
